Organism: Rattus norvegicus (Rat)

Sub-pathway: 5-amino-1-(5-phospho-D-ribosyl)imidazole-4-carboxylate from 5-amino-1-(5-phospho-D-ribosyl)imidazole (carboxylase route)
Step 1 of 1: Bifunctional phosphoribosylaminoimidazole carboxylase/phosphoribosylaminoimidazole succinocarboxamide synthetase, gene Paics, UniProt P51583, EC 4.1.1.21, 6.3.2.6
  5-amino-1-(5-phospho-D-ribosyl)imidazole-4-carboxylate + L-aspartate + ATP => (2S)-2-[5-amino-1-(5-phospho-beta-D-ribosyl)imidazole-4-carboxamido]succinate + ADP + phosphate + 2 H(+) [RHEA:22628]
  5-amino-1-(5-phospho-beta-D-ribosyl)imidazole + CO2 => 5-amino-1-(5-phospho-D-ribosyl)imidazole-4-carboxylate + H(+) [RHEA:10792]
  Function: Bifunctional phosphoribosylaminoimidazole carboxylase and phosphoribosylaminoimidazole succinocarboxamide synthetase catalyzing two reactions of the de novo purine biosynthetic pathway.
  Evidence for the pathway: by similarity

Sub-pathway: 5-amino-1-(5-phospho-D-ribosyl)imidazole-4-carboxamide from 5-amino-1-(5-phospho-D-ribosyl)imidazole-4-carboxylate
Step 1 of 2: Bifunctional phosphoribosylaminoimidazole carboxylase/phosphoribosylaminoimidazole succinocarboxamide synthetase, gene Paics, UniProt P51583, EC 4.1.1.21, 6.3.2.6
  5-amino-1-(5-phospho-D-ribosyl)imidazole-4-carboxylate + L-aspartate + ATP => (2S)-2-[5-amino-1-(5-phospho-beta-D-ribosyl)imidazole-4-carboxamido]succinate + ADP + phosphate + 2 H(+) [RHEA:22628]
  5-amino-1-(5-phospho-beta-D-ribosyl)imidazole + CO2 => 5-amino-1-(5-phospho-D-ribosyl)imidazole-4-carboxylate + H(+) [RHEA:10792]
  Evidence for the pathway: by similarity

Sub-pathway: 5-formamido-1-(5-phospho-D-ribosyl)imidazole-4-carboxamide from 5-amino-1-(5-phospho-D-ribosyl)imidazole-4-carboxamide (10-formyl THF route)
Step 1 of 1: Bifunctional purine biosynthesis protein ATIC, gene Atic, UniProt O35567, EC 2.1.2.3, 3.5.4.10
  (6R)-10-formyltetrahydrofolate + 5-amino-1-(5-phospho-beta-D-ribosyl)imidazole-4-carboxamide => 5-formamido-1-(5-phospho-D-ribosyl)imidazole-4-carboxamide + (6S)-5,6,7,8-tetrahydrofolate [RHEA:22192]
  10-formyldihydrofolate + 5-amino-1-(5-phospho-beta-D-ribosyl)imidazole-4-carboxamide => 5-formamido-1-(5-phospho-D-ribosyl)imidazole-4-carboxamide + 7,8-dihydrofolate [RHEA:59144]
  5-formamido-1-(5-phospho-D-ribosyl)imidazole-4-carboxamide => IMP + H2O [RHEA:18445]
  Regulation: AMP and XMP inhibit AICAR formyltransferase activity.
  Location: Cytoplasm, cytosol
  Function: Bifunctional enzyme that catalyzes the last two steps of purine biosynthesis. Acts as a transformylase that incorporates a formyl group to the AMP analog AICAR (5-amino-1-(5-phospho-beta-D-ribosyl)imidazole-4-carboxamide) to produce the intermediate formyl-AICAR (FAICAR). Can use both 10-formyldihydrofolate and 10-formyltetrahydrofolate as the formyl donor in this reaction. Also catalyzes the cyclization of FAICAR to inosine monophosphate (IMP) (By similarity). Promotes insulin receptor/INSR autophosphorylation and is involved in INSR internalization (PubMed:25687571).
  Evidence for the pathway: by similarity

Sub-pathway: IMP from 5-formamido-1-(5-phospho-D-ribosyl)imidazole-4-carboxamide
Step 1 of 1: Bifunctional purine biosynthesis protein ATIC, gene Atic, UniProt O35567, EC 2.1.2.3, 3.5.4.10
  (6R)-10-formyltetrahydrofolate + 5-amino-1-(5-phospho-beta-D-ribosyl)imidazole-4-carboxamide => 5-formamido-1-(5-phospho-D-ribosyl)imidazole-4-carboxamide + (6S)-5,6,7,8-tetrahydrofolate [RHEA:22192]
  10-formyldihydrofolate + 5-amino-1-(5-phospho-beta-D-ribosyl)imidazole-4-carboxamide => 5-formamido-1-(5-phospho-D-ribosyl)imidazole-4-carboxamide + 7,8-dihydrofolate [RHEA:59144]
  5-formamido-1-(5-phospho-D-ribosyl)imidazole-4-carboxamide => IMP + H2O [RHEA:18445]
  Regulation: AMP and XMP inhibit AICAR formyltransferase activity.
  Location: Cytoplasm, cytosol
  Evidence for the pathway: by similarity

Sub-pathway: N(1)-(5-phospho-D-ribosyl)glycinamide from 5-phospho-alpha-D-ribose 1-diphosphate
Step 1 of 2: Amidophosphoribosyltransferase, gene Ppat, UniProt P35433, EC 2.4.2.14
  5-phospho-alpha-D-ribose 1-diphosphate + L-glutamine + H2O => 5-phospho-beta-D-ribosylamine + L-glutamate + diphosphate [RHEA:14905] PMID:8463258
  Cofactors: Mg(2+), [4Fe-4S] cluster
  Regulation: Activated by the substrate 5-phospho-alpha-D-ribosyl-1-pyrophosphate and inhibited by the purine ribonucleotides, the end products of purine biosynthesis.
  Evidence for the pathway: experimental (PMID:8463258)

Pathway: IMP biosynthesis via de novo pathway (purine metabolism) in Rattus norvegicus (Rat).
